Curated chemical-gene interactions, Comparative Toxicogenomics Database
Organism: Cavia porcellus

The compound results in decreased expression of protein:
- EPX (PMID 8535097)

Interactions in context:
- the compound inhibits the reaction [Mustard Gas results in decreased activity of MME protein] (PMID 7501459)

Compound: Betamethasone (MeSH D001623)
